Pathway figure: Molecular and biochemical studies in hyperlysinemia patients
Paper: Genetic basis of hyperlysinemia. Sander M Houten, et al. Orphanet J Rare Dis. 2013;8:57-57. PMC3626681, F1
Text mining of the figure suggests these Homo sapiens genes: AASS, PIPOX, ALDH7A1, AADAT, GCDH, ECHS1, ACAA2
Text mining of the figure suggests these Mus musculus genes: Aass, Pipox, Aldh7a1, Aadat, Gcdh, Echs1, nd, Acaa2

Caption: Molecular and biochemical studies in hyperlysinemia patients. (A) Schematic representation of the lysine degradation pathway. Lysine can be degraded via two pathways. The pathway with L-pipecolic acid as an intermediate operates in brain and starts with oxidative deamination. The main pathway in other organs, however, proceeds via deamination with saccharopine as an intermediate. All genes known to operate in this pathway are indicated. ALDH7A1 is deficient in children with pyridoxine-dependent seizures []. GCDH is deficient in glutaric aciduria type 1 []. The intermediate 2-oxoadipate is metabolized by 2-oxoadipate dehydrogenase, resembling the TCA cycle enzyme complex 2-oxoglutarate dehydrogenase. The E1 subunit of this complex is encoded by DHTKD1 and is deficient in 2-aminoadipic and 2-oxoadipic aciduria []. (B) Immunoblot analysis of fibroblast homogenates of hyperlysinemia cases. Cell lysates of 2 control subjects and hyperlysinemia cases were resolved by SDS-PAGE (30 μg of protein) blotted onto nitrocellulose and analyzed with a polyclonal antibody against AASS. (C) Relative expression levels of AASS in fibroblasts determined using qPCR with a primer sets specific for the 5′ (R) and 3′ (S) part of the cDNA. Average and SD are provided for 3 control fibroblasts. ND denotes not detectable. Expression was normalized to the level of cyclophilin B (PPIB). (D) Electropherogram showing that the heterozygous c.460G>A mutation in patient 5 appears homozygous at the cDNA level, indicating nonsense mediated decay of the other allele (c.2076dup).
